Ortholog: tsukushi
KEGG ortholog K08130
Symbol: TSKU

[Functional classification]
KEGG Orthology (KO) > Brite Hierarchies > Protein families: signaling and cellular processes > Proteoglycans
Proteoglycans > Extracellular matrix (ECM) proteoglycans > Small leucine-rich proteoglycan (SLRP) family > class IV

[Genes in model organisms]
Homo sapiens (human): TSKU
Mus musculus (house mouse): Tsku
Rattus norvegicus (rat): Tsku
Danio rerio (zebrafish): tsku

[References]
Ohta K et al. Tsukushi functions as an organizer inducer by inhibition of BMP activity in cooperation with chordin. Dev Cell 7:347-358 (2004) doi:10.1016/j.devcel.2004.08.014
